ModelSEED biochemistry: EC 1.17.98

2 reactions.

H2O + 2 S-Adenosyl-L-methionine + 12-ethyl-8-isobutylbacteriochlorophyllide c <=> 2 L-Methionine + 2 H+ + 2 5'-Deoxyadenosine + 12-ethyl-8-isobutylbacteriochlorophyllide e
  unnamed reaction, rxn41030; EC 1.17.98.2; MetaCyc RXN-18417
Formate + H+ + Oxidized-Factor-F420 <=> CO2 + Reduced-Factor-F420
  unnamed reaction, rxn41775; EC 1.17.98.3; MetaCyc RXN-15617